RHEA:33571: methanol dehydrogenase (nicotinoprotein)

Enzyme classification: EC 1.1.99.37, methanol dehydrogenase (nicotinoprotein)
Equation: methanol + A = formaldehyde + AH2
Left side:
- methanol: CHEBI:17790; formula CH4O, charge 0; SMILES CO
- A [hydrogen acceptor]: CHEBI:13193; formula R, charge 0; SMILES *
Right side:
- formaldehyde: CHEBI:16842; formula CH2O, charge 0; SMILES C=O
- AH2 [hydrogen donor]: CHEBI:17499; formula H2R, charge 0; SMILES [H]*[H]
Reaction SMILES (left to right): CO.*>>[H]C([H])=O.[H]*[H]
Status: approved, chemically balanced.
Gene Ontology function: GO:0047645 alkan-1-ol dehydrogenase (acceptor) activity
Cross-references: MetaCyc RXN-11451
Comment: Published in: "Formaldehyde dismutase activities in Gram-positive bacteria oxidizing methanol." Bystrykh L.V., Govorukhina N.I., van Ophem P.W., Hektor H.J., Dijkhuizen L., Duine J.A. J Gen Microbiol 139, 1979-1985(1993)
Specific form of: a primary alcohol + A = an aldehyde + AH2 (RHEA:14685)

Enzymes curated in Swiss-Prot (3 proteins, 3 organisms):
- Amycolatopsis methanolica: mno, Methanol:N,N-dimethyl-4-nitrosoaniline oxidoreductase (Q9RCG0; experimental; PMID:8449887)
- Mycobacterium sp. (strain DSM 3803 / JC1): Methanol:N,N-dimethyl-4-nitrosoaniline oxidoreductase (C5MRT8; experimental; PMID:19875438)
- Rhodococcus erythropolis (Arthrobacter picolinophilus): thcE, Methanol:N,N-dimethyl-4-nitrosoaniline oxidoreductase (Q53062; by similarity)

Literature: PMID:1995642, PMID:8449887, PMID:19875438
